# PrpR regulon

Organism: Photobacterium profundum SS9
Source: RegPrecise 3
Regulator type: Transcription factor
Regulation mode: repressor
Size: 5 genes in 1 operons
Method: comparative genomics reconstruction; positions are relative to the first gene's start codon

Regulated operons:
- prpR-prpB-prpC-prpD-prpE. Sites: ATTGTCTACAGT at -202 (score 4.8); ACTGTCGACAAT at -130 (score 5.1); ATTGTTAACAAT at -97 (score 4.9); ATTGTTGACAAT at -34 (score 5.4). Genes: prpR (PBPRB0234): Propionate catabolism operon transcriptional regulator of GntR family; prpB (PBPRB0235): Methylisocitrate lyase (EC 4.1.3.30); prpC (PBPRB0236): 2-methylcitrate synthase (EC 2.3.3.5); prpD (PBPRB0237): 2-methylcitrate dehydratase (EC 4.2.1.79); prpE (PBPRB0238): Propionyl-CoA synthetase (EC 6.2.1.17).

Biological process: Methylcitrate utilization
Effector: 2-methylcitrate
Regulator family: GntR/Others
Regulator locus tag: PBPRB0234
Regulog: PrpR - Vibrionales
